probable transcriptional regulator (PA3133)

Organism: Pseudomonas aeruginosa PAO1
Location: Cytoplasmic
Specific function: DNA binding